# triglucosylalkylacylglycerol sulfotransferase
EC 2.8.2.19
Class: Transferases > Transferring sulfur-containing groups > Sulfotransferases
Systematic name: 3'-phosphoadenylyl-sulfate:triglucosyl-1-O-alkyl-2-O-acylglycerol 6-sulfonotransferase
Also called: triglucosylmonoalkylmonoacyl sulfotransferase; 3'-phosphoadenylyl-sulfate:triglucosyl-1-O-alkyl-2-O-acylglycerol 6-sulfotransferase

Reaction
  3'-phosphoadenylyl sulfate + alpha-D-glucosyl-(1->6)-alpha-D-glucosyl-(1->6)-alpha-D-glucosyl-(1->3)-1-O-alkyl-2-O-acylglycerol = adenosine 3',5'-bisphosphate + 6-sulfo-alpha-D-glucosyl-(1->6)-alpha-D-glucosyl-(1->6)-alpha-D-glucosyl-(1->3)-1-O-alkyl-2-O-acylglycerol

Reactions in KEGG
  3'-Phosphoadenylyl sulfate + alpha-D-Glucosyl-1,6-alpha-D-glucosyl-1,6-alpha-D-glucosyl-1,3-1-O-alkyl-2-O-acylglycerol <=> Adenosine 3',5'-bisphosphate + 6-Sulfo-alpha-D-glucosyl-1,6-alpha-D-glucosyl-1,6-alpha-D-glucosyl-1,3-1-O-alkyl-2-O-acylglycerol (R04643)

Substrates
  3'-phosphoadenylyl sulfate; alpha-D-glucosyl-(1->6)-alpha-D-glucosyl-(1->6)-alpha-D-glucosyl-(1->3)-1-O-alkyl-2-O-acylglycerol

Products
  adenosine 3',5'-bisphosphate; 6-sulfo-alpha-D-glucosyl-(1->6)-alpha-D-glucosyl-(1->6)-alpha-D-glucosyl-(1->3)-1-O-alkyl-2-O-acylglycerol

History
  EC 2.8.2.19 created 1986

References
  Liau YH et al. Biosynthesis in vitro of a sulfated triglucosyl monoalkylmonoacylglycerol by rat gastric mucosa. J Biol Chem 257:12019-23 (1982) PMID:6956577
